MNXR135269: Acyl-phosphate:D-hexose phosphotransferase

Reaction: Acid + D-hexose phosphate = an acyl phosphate + hexopyranose
Not balanced or not checked.
Compounds:
- Acid (MNXM162495; keggC:C00174)
- D-hexose phosphate (MNXM91164; chebi:15965)
- an acyl phosphate (MNXM1999; chebi:59918), CO5P*, charge -2, SMILES [*]C(=O)OP(=O)([O-])[O-]
- hexopyranose (MNXM727742; chebi:167473), C6H12O6, charge 0, SMILES OCC1OC(O)C(O)C(O)C1O
EC numbers: 2.7.1.61 (acyl-phosphate--hexose phosphotransferase)

The same reaction in each source database:
- ModelSEED rxn06504 (Acyl-phosphate:D-hexose phosphotransferase): D-Hexose + Acyl phosphate = Acid + D-Hexose phosphate
